# Fur - Enterobacteriales

Organism: Enterobacteriales
Source: RegPrecise 3
Regulator type: Transcription factor
Regulation mode: repressor (activator)
Genomes: Salmonella typhimurium LT2 (55 genes); Yersinia pestis KIM (72 genes); Erwinia carotovora subsp. atroseptica SCRI1043 (87 genes); Photorhabdus luminescens subsp. laumondii TTO1 (72 genes); Klebsiella pneumoniae subsp. pneumoniae MGH 78578 (71 genes); Citrobacter koseri ATCC BAA-895 (111 genes); Serratia proteamaculans 568 (70 genes); Enterobacter sp. 638 (77 genes); Edwardsiella tarda EIB202 (43 genes); Escherichia coli str. K-12 substr. MG1655 (66 genes); Proteus mirabilis HI4320 (91 genes); Erwinia amylovora ATCC 49946 (24 genes)
Most common sites: AATAATCATTCTCATTCGC, GATAATCATTTTCAATATC, GATAACGATAATTACTATC, GATAATTACTATCATTATC, GATAATGATAGTAATTATC, GATAGTAATTATCGTTATC

Regulated gene orthologs, most conserved first:
- ftnA (ferritin): 11 of 12 genomes (STM1935, y2524, ECA2473, plu2689, KPN_02402, CKO_01042, Spro_1942, Ent638_2486, b1905, PMI1007, EAM_2940)
- yjjZ (putative membrane protein): 10 of 12 genomes (STM4552, y3754, ECA0738, plu4253, CKO_03427, Spro_0646, Ent638_0529, b4567, PMI2497, EAM_0565)
- hemP (hemin uptake protein): 10 of 12 genomes (STM1346, y0544, plu2631, KPN_02163, CKO_01729, Spro_2170, Ent638_1742, ETAE_1796, b1705, PMI1424)
- sodA (manganese/iron superoxide dismutase): 10 of 12 genomes (STM4055, y4080, ECA0092, plu0075, KPN_04217, CKO_03093, Spro_0081, Ent638_4063, b3908, PMI3036)
- exbB (TonB-dependent siderophore transporter component ExbB): 10 of 12 genomes (STM3159, y3495, ECA0358, plu3941, KPN_03426, CKO_04401, Spro_4211, Ent638_3417, b3006, PMI0029)
- exbD (TonB-dependent siderophore transporter component ExbD): 10 of 12 genomes (STM3158, y3494, ECA0359, plu3940, KPN_03425, CKO_04400, Spro_4210, Ent638_3416, b3005, PMI0030)
- hemT (hemin ABC transporter, substrate-binding protein): 10 of 12 genomes (y0541, ECA1845, plu2634, KPN_03089, CKO_02655, Spro_2167, Ent638_1739, ETAE_1799, PMI1428, EAM_1641)
- hemU (hemin transport ABC permease protein): 10 of 12 genomes (y0540, ECA1844, plu2635, KPN_03090, CKO_02659, Spro_2166, Ent638_1738, ETAE_1800, PMI1429, EAM_1640)
- hemV (hemin transport system ATP-binding protein): 10 of 12 genomes (y0539, ECA1843, plu2636, KPN_03091, CKO_02660, Spro_2165, Ent638_1737, ETAE_1801, PMI1430, EAM_1639)
- sufA (scaffold protein for iron-sulfur cluster assembly): 9 of 12 genomes (STM1369, y1934, plu2622, KPN_02141, CKO_01717, Spro_2179, Ent638_1760, b1684, PMI1416)
- sufB (FeS assembly protein): 9 of 12 genomes (STM1370, y1935, plu2621, KPN_02140, CKO_01716, Spro_2180, Ent638_1761, b1683, PMI1415)
- sufC (FeS assembly ATPase): 9 of 12 genomes (STM1371, y1936, plu2620, KPN_02139, CKO_01715, Spro_2181, Ent638_1762, b1682, PMI1414)
- sufD (FeS assembly protein): 9 of 12 genomes (STM1372, y1937, plu2619, KPN_02138, CKO_01714, Spro_2182, Ent638_1763, b1681, PMI1413)
- sufS (Selenocysteine lyase): 9 of 12 genomes (STM1373, y1938, plu2618, KPN_02137, CKO_01713, Spro_2183, Ent638_1764, b1680, PMI1412)
- sufE (cysteine desulfuration protein): 9 of 12 genomes (STM1374, y1939, plu2617, KPN_02136, CKO_01712, Spro_2184, Ent638_1765, b1679, PMI1411)
- sitA (iron ABC transporter, periplasmic substrate-binding protein): 9 of 12 genomes (STM2861, y1897, ECA2392, plu2672, KPN_03078, CKO_04090, Spro_2133, Ent638_1111, PMI1027)
- sitB (ATP-binding protein for iron and manganese ABC transporter): 9 of 12 genomes (STM2862, y1896, ECA2393, plu2673, KPN_03079, CKO_04091, Spro_2132, Ent638_1112, PMI1026)
- sitC (iron ABC transporter, membrane protein): 9 of 12 genomes (STM2863, y1895, ECA2394, plu2674, KPN_03080, CKO_04092, Spro_2131, Ent638_1113, PMI1025)
- sitD (iron ABC transporter, membrane protein): 9 of 12 genomes (STM2864, y1894, ECA2395, plu2675, KPN_03081, CKO_04093, Spro_2130, Ent638_1114, PMI1024)
- bfr (bacterioferrin): 9 of 12 genomes (STM3443, y3988, ECA4033, plu4728, KPN_03722, CKO_04743, Ent638_3754, b3336, PMI3253)
- mntH (Mn2+/Fe2+ transporter, NRAMP family): 9 of 12 genomes (STM2408, y1500, ECA0843, KPN_02743, CKO_00404, Spro_3415, Ent638_2926, ETAE_1142, b2392)
- yiuB (ferric-enterobactin ABC-transporter, permease component): 9 of 12 genomes (y2874, ECA3242, plu2852, KPN_00519, Spro_3222, Ent638_0575, ETAE_1965, PMI0229, EAM_2216)
- yiuC (ferric-enterobactin ABC transporter ATP-binding protein): 9 of 12 genomes (y2873, ECA3243, plu2851, KPN_00518, Spro_3221, Ent638_0574, ETAE_1966, PMI0230, EAM_2215)
- hemS (hemin transport protein): 9 of 12 genomes (y0542, ECA1846, plu2633, KPN_03088, Spro_2168, Ent638_1740, ETAE_1798, PMI1427, EAM_1642)
- feoA (ferrous iron transport protein A): 8 of 12 genomes (STM3505, y3912, plu0209, KPN_03778, Ent638_3821, ETAE_3283, b3408, PMI2920)
- feoB (ferrous iron transport protein B): 8 of 12 genomes (STM3506, y3911, plu0208, KPN_03779, Ent638_3822, ETAE_3284, b3409, PMI2921)
- gpmA (phosphoglyceromutase 1): 8 of 12 genomes (STM0772, y3048, KPN_00768, CKO_02381, Spro_1288, Ent638_1246, ETAE_2569, b0755)
- fepD (iron-enterobactin (enterochelin) ABC transporter membrane protein): 7 of 12 genomes (STM0592, plu4624, KPN_00608, CKO_02571, Spro_3424, Ent638_1122, b0590)
- fepG (iron-enterobactin (enterochelin) ABC transporter membrane protein): 7 of 12 genomes (STM0591, plu4625, KPN_00607, CKO_02572, Spro_3425, Ent638_1121, b0589)
- fepC (iron-enterobactin (enterochelin) ABC transport ATPase): 7 of 12 genomes (STM0590, plu4626, KPN_00606, CKO_02573, Spro_3426, Ent638_1120, b0588)
- fepB (ferric enterobactin (enterochelin) binding protein; periplasmic component): 7 of 12 genomes (STM0594, plu4623, KPN_00610, CKO_02569, Spro_3422, Ent638_1124, b0592)
- fhuF (ferric iron reductase involved in ferric hydroximate transport): 7 of 12 genomes (STM4550, y2642, plu4627, KPN_04821, CKO_03429, Ent638_0527, b4367)
- yhhY (GCN5-related N-acetyltransferase): 7 of 12 genomes (STM3546, KPN_03806, CKO_04861, Spro_4654, Ent638_3849, b3441, EAM_3278)
- adhE (iron-containing aldehyde-alcohol dehydrogenase): 7 of 12 genomes (y2023, ECA2326, plu2496, KPN_02199, Spro_2704, ETAE_1508, PMI1486)
- yncD (TonB-dependent siderophore outer membrane receptor): 6 of 12 genomes (STM1587, KPN_01909, CKO_01493, Spro_2926, Ent638_2099, b1451)
- fur (ferric uptake transcription regulator): 6 of 12 genomes (STM0693, plu1327, Ent638_1198, ETAE_2610, b0683, PMI0543)
- ybdA (enterobactin exporter EntS, MFS family): 6 of 12 genomes (STM0593, KPN_00609, CKO_02570, Spro_3423, Ent638_1123, b0591)
- hmsT (diguanylate cyclase, involved in hemin storage): 6 of 12 genomes (STM4551, y3756, CKO_03428, Spro_0645, Ent638_0528, EAM_0564)
- bfd (bacterioferritin-associated ferredoxin): 6 of 12 genomes (STM3444, ECA4034, plu4729, KPN_03723, b3337, PMI3252)
- yncE (putative receptor, ATP binding): 6 of 12 genomes (STM1586, KPN_01908, CKO_01494, Spro_0586, Ent638_2098, b1452)
- yiuA (siderophore ABC transporter, substrate binding periplasmic protein): 6 of 12 genomes (y2875, ECA3241, plu2853, KPN_00520, Ent638_0573, EAM_2096)
- hemR (TonB-dependent outer membrane hemin receptor): 6 of 12 genomes (y0543, plu2632, Spro_2169, Ent638_1741, ETAE_1797, PMI0409)
- yijD (iron permease FTR1): 6 of 12 genomes (y2452, KPN_01045, Spro_2929, Ent638_1545, PMI0174, EAM_2059)
- ycdO (Ferrous ion transport periplasmic protein): 6 of 12 genomes (y2451, KPN_01046, Spro_2928, Ent638_1546, PMI0173, EAM_2058)
- ycdB (Dyp-type peroxidase): 6 of 12 genomes (y2450, KPN_01047, Spro_2927, Ent638_1547, PMI0172, EAM_2057)
- sdiA (transcriptional regulator of ftsQAZ gene cluster (LuxR/UhpA family)): 5 of 12 genomes (STM1950, KPN_02414, CKO_01029, Ent638_2503, b1916)
- fhuC (iron-hydroxamate transporter ATP-binding subunit): 5 of 12 genomes (STM0192, y0796, ECA3312, KPN_00166, b0151)
- fhuD (iron-hydroxamate transporter substrate-binding subunit): 5 of 12 genomes (STM0193, y0797, ECA3311, KPN_00167, b0152)
- fhuB (iron-hydroxamate transporter permease subunit): 5 of 12 genomes (STM0194, y0798, ECA3310, KPN_00168, b0153)
- fepA (TonB-dependent siderophore receptor FepA): 5 of 12 genomes (STM0585, KPN_00602, CKO_02579, Ent638_1116, b0584)
- entD (enterochelin synthetase, component D (phoshpantetheinyltransferase)): 5 of 12 genomes (STM0584, KPN_00601, CKO_02580, Ent638_1115, b0583)
- entE (2,3-dihydroxybenzoate-AMP ligase component of enterobactin synthase complex): 5 of 12 genomes (STM0596, ECA0478, KPN_00612, Ent638_1126, b0594)
- fecE (iron ABC transporter, ATP-binding protein): 5 of 12 genomes (y4046, ECA1073, plu4450, b4287, PMI2960)
- iroN (TonB-dependent siderophore receptor): 4 of 12 genomes (STM2777, KPN_01244, CKO_01682, Spro_3430)
- entC (isochorismate synthetase, siderophore biosynthesis): 4 of 12 genomes (STM0595, ECA0477, KPN_00611, b0593)
- entB (enterobactin synthetase component B (isochorismatase)): 4 of 12 genomes (STM0597, ECA0479, KPN_00613, b0595)
- entA (2,3-dihydro-2,3-dihydroxybenzoate dehydrogenase, enterochelin biosynthesis): 4 of 12 genomes (STM0598, ECA0481, KPN_00614, b0596)
- yqjH (FAD-binding 9, siderophore-interacting domain protein): 4 of 12 genomes (STM3214, KPN_03499, Ent638_3524, b3070)
- cirA (TonB-dependent ferric iron-catecholate receptor): 4 of 12 genomes (STM2199, KPN_02593, Ent638_2756, b2155)
- hemN1 (coproporphyrinogen III oxidase): 4 of 12 genomes (y0547, ECA3009, CKO_02656, ETAE_1793)
- hugX (putative heme iron utilization protein): 4 of 12 genomes (y0546, ECA3008, CKO_02657, ETAE_1794)
- irp2 (non-ribosomal peptide synthase (siderophore synthase)): 4 of 12 genomes (y2399, plu2320, CKO_00911, PMI2599)
- nrpS (non-ribosomal peptide synthase (siderophore synthase)): 4 of 12 genomes (y2400, plu2321, CKO_00909, PMI2600)
- nrpU (thiazolinyl-S-HMWP1 reductase, siderophore synthesis): 4 of 12 genomes (y2401, plu2322, CKO_00908, PMI2601)
- nrpT (siderophore biosynthetic protein (thioesterase)): 4 of 12 genomes (y2402, plu2323, CKO_00907, PMI2602)
- fcuA (TonB-dependent siderophore receptor): 4 of 12 genomes (ECA0731, CKO_03725, Ent638_1058, ETAE_0617)
- fecA (Iron(III) dicitrate outer membrane transporter precursor protein FecA): 4 of 12 genomes (ECA1077, plu4446, CKO_03833, b4291)
- fecB (iron(III) dicitrate-binding periplasmic protein): 4 of 12 genomes (ECA1076, plu4447, CKO_03834, b4290)
- fecI (ECF-family RNA polymerase sigma factor fecI): 4 of 12 genomes (ECA1079, plu1235, CKO_03831, b4293)
- fecR (transmembrane signal transducer for ferric citrate transport): 4 of 12 genomes (ECA1078, plu4445, CKO_03832, b4292)
- viuB (FAD-binding 9 siderophore-interacting domain protein): 4 of 12 genomes (ECA2023, plu2040, Spro_2919, PMI1437)
- sapA (ABC peptide transport periplasmic protein): 4 of 12 genomes (plu2587, ETAE_1870, PMI1378, EAM_1842)
- sapB (ABC peptide transport permease protein): 4 of 12 genomes (plu2588, ETAE_1871, PMI1379, EAM_1843)
- sapC (ABC peptide transport permease protein): 4 of 12 genomes (plu2589, ETAE_1872, PMI1380, EAM_1844)
- sapD (ABC peptide transport ATPase protein): 4 of 12 genomes (plu2590, ETAE_1873, PMI1381, EAM_1845)
- sapF (ABC peptide transport ATPase protein): 4 of 12 genomes (plu2591, ETAE_1874, PMI1382, EAM_1846)
- cjrA (putative lipoprotein of unknown function DUF399): 4 of 12 genomes (plu2718, CKO_00039, Spro_3469, PMI1551)
- cjrB (TonB family protein): 4 of 12 genomes (plu2717, CKO_00040, Spro_3468, PMI1550)
- oppA (oligopeptide ABC transporter; periplasmic binding protein): 4 of 12 genomes (KPN_02197, CKO_01320, Ent638_2302, b1243)
- oppB (oligopeptide ABC transporter, permease protein): 4 of 12 genomes (KPN_02196, CKO_01321, Ent638_2301, b1244)
- oppC (oligopeptide ABC transporter, permease protein): 4 of 12 genomes (KPN_02195, CKO_01322, Ent638_2300, b1245)
- oppD (oligopeptide ABC transporter, ATP-binding protein): 4 of 12 genomes (KPN_02194, CKO_01323, Ent638_2299, b1246)
- oppF (oligopeptide ABC transporter, ATP-binding protein): 4 of 12 genomes (KPN_02193, CKO_01324, Ent638_2298, b1247)
- yhgG (ferrous iron transport protein C): 3 of 12 genomes (STM3507, KPN_03780, b3410)
- fhuA (TonB-dependent siderophore receptor): 3 of 12 genomes (STM0191, KPN_00165, b0150)
- ybdB (putative protein PaaI, possibly involved in aromatic compounds catabolism): 3 of 12 genomes (STM0599, KPN_00615, b0597)
- dps (DNA protection ferritin-like protein): 3 of 12 genomes (STM0831, CKO_02310, Ent638_1299)
- ybtX (MFS siderophore permease, RhtX/FptX family): 3 of 12 genomes (y2395, CKO_01252, PMI2597)
- yijD1 (putative iron permease FTR1): 3 of 12 genomes (y2370, ECA1510, CKO_02057)
- cfrA (TonB-dependent outer membrane receptor): 3 of 12 genomes (y0850, ECA2722, CKO_01134)
- ybtE (salicyl-AMP ligase): 3 of 12 genomes (y2403, plu2324, CKO_00906)
- fatB (iron ABC transporter, substrate-binding protein): 3 of 12 genomes (y4043, ECA2564, PMI2957)
- fatD (iron ABC transporter, permease component): 3 of 12 genomes (y4044, ECA2563, PMI2958)
- fatC (iron ABC transporter, permease component): 3 of 12 genomes (y4045, ECA2562, PMI2959)
- yddB (TonB-dependent receptor): 3 of 12 genomes (ECA0878, b1495, PMI3706)
- fhuE (TonB-dependent siderophore receptor): 3 of 12 genomes (ECA0935, plu4622, Spro_3496)
- fecC (Iron(III) dicitrate transport system permease protein FecC): 3 of 12 genomes (ECA1075, plu4448, b4289)
- fecD (Iron(III) dicitrate transport system permease protein FecD): 3 of 12 genomes (ECA1074, plu4449, b4288)
- foxR (TonB-dependent siderophore receptor): 3 of 12 genomes (KPN_02304, Spro_2736, EAM_0358)
- ydhY (oxidoreductase, Fe-S subunit): 3 of 12 genomes (CKO_01699, b1674, PMI0070)
- ydhV (aldehyde ferredoxin oxidoreductase): 3 of 12 genomes (CKO_01698, b1673, PMI0069)
- ydhW (subunit of oxidoreductase): 3 of 12 genomes (CKO_01697, b1672, PMI0068)
- ydhX (4Fe-4S ferridoxin-type protein): 3 of 12 genomes (CKO_01696, b1671, PMI0067)
- ydhU (oxidoreductase, cytochrome b subunit): 3 of 12 genomes (CKO_01695, b1670, PMI0066)
- ydhT (subunit of oxidoreductase): 3 of 12 genomes (CKO_01694, b1669, PMI0065)
- foxA (TonB-dependent siderophore receptor): 2 of 12 genomes (STM0364, Ent638_0493)
- sfuA (iron(III) ABC transporter, periplasmic protein): 2 of 12 genomes (y1526, ECA3137)
- sfuB (iron(III) ABC transporter, permease protein): 2 of 12 genomes (y1525, ECA3138)
- sfuC (iron(III) ABC transporter, ATP-binding protein): 2 of 12 genomes (y1524, ECA3139)
- ybtP (yersiniabactin-iron ABC transporter, ATPase/permease components): 2 of 12 genomes (y2397, CKO_01250)
- ybtQ (yersiniabactin-iron ABC transporter, inner membrane and ATPase components): 2 of 12 genomes (y2396, CKO_01251)
- ybtS (salicylate/anthranilate synthase): 2 of 12 genomes (y2394, CKO_01253)
- ybtA (AraC-type transcriptional regulator for yersiniabactin uptake and biosynthetic genes): 2 of 12 genomes (y2398, CKO_00912)
- fyuA (TonB-dependent siderophore receptor): 2 of 12 genomes (y2404, CKO_00905)
- iucB (acetyl CoA:N6-hydroxylsyine acetyl transferase, siderophore biosynthesis): 2 of 12 genomes (y3382, Spro_0921)
- iucC (aerobactin synthetase (subunit beta)): 2 of 12 genomes (y3383, Spro_0920)
- iucD (L-lysine 6-monooxygenase (NADPH), siderophore biosynthesis): 2 of 12 genomes (y3384, Spro_0919)
- iutA (TonB-dependent siderophore receptor): 2 of 12 genomes (y3385, Spro_0918)
- YbtX (MFS-family transporter): 2 of 12 genomes (plu2317, PMI2597)
- nrpA (siderophore ABC transporter, ATP-binding/permease protein): 2 of 12 genomes (plu2318, PMI2603)
- fiu (iron outer membrane transporter): 2 of 12 genomes (KPN_01250, b0805)
- ybiX (2OG-Fe(II) oxygenase): 2 of 12 genomes (KPN_01249, b0804)
- eitA (citrate-dependent iron(III) ABC transporter, peiplasmic component): 2 of 12 genomes (KPN_02149, Ent638_3205)
- eitB (citrate-dependent iron(III) ABC transporter, permease component): 2 of 12 genomes (KPN_02150, Ent638_3206)
- eitC (citrate-dependent iron(III) ABC transporter, ATPase component): 2 of 12 genomes (KPN_02151, Ent638_3207)
- hmuR (TonB-dependent outer membrane receptor): 2 of 12 genomes (KPN_03087, EAM_1726)
- ubiF (flavoprotein monooxygenase): 2 of 12 genomes (Spro_1429, EAM_2094)
- phsA (thiosulfate reductase precursor): 2 of 12 genomes (ETAE_1845, PMI1814)
- iroB (putative glycosyl transferase, related to UDP-glucuronosyltransferase): 1 of 12 genomes (STM2773)
- iroC (putative ABC transporter, ATPase and permease components): 1 of 12 genomes (STM2774)
- iroD (Similar to enterochelin esterase of E. coli (Fes)): 1 of 12 genomes (STM2775)
- iroE (putative hydrolase of the alpha/beta superfamily): 1 of 12 genomes (STM2776)
- feoC (ferrous iron transport protein C): 1 of 12 genomes (y3910)
- iucA1 (aerobactin synthetase (subunit alpha)): 1 of 12 genomes (y3380)
- iucA2 (aerobactin synthetase (subunit alpha)): 1 of 12 genomes (y3381)
- hasR (TonB-dependent heme receptor): 1 of 12 genomes (ECA1538)
- hasA (extracellular heme-binding protein): 1 of 12 genomes (ECA1537)
- entF (enterobactin synthetase component F): 1 of 12 genomes (ECA0480)
- FuyA (TonB-dependent receptor): 1 of 12 genomes (plu2316)
- plu0741 (RNA polymerase, sigma-24 subunit, ECF subfamily): 1 of 12 genomes (plu0741)
- plu0740 (Fe(2+)-dicitrate sensor, transmembrane component): 1 of 12 genomes (plu0740)
- iucA (aerobactin synthetase (subunit alpha)): 1 of 12 genomes (Spro_0922)
- Spro_2539 (iron(III) ABC transporter, binding protein): 1 of 12 genomes (Spro_2539)
- eitD (major facilitator superfamily MFS_1): 1 of 12 genomes (Ent638_3208)
- phsB (thiosulfate reductase, 4Fe-4S subunit): 1 of 12 genomes (ETAE_1844)
- phsC (thiosulfate reductase cytochrome B subunit): 1 of 12 genomes (ETAE_1843)
- hpcH (HpcH/HpaI aldolase family protein): 1 of 12 genomes (ETAE_1967)
- PvsA (siderophore biosynthesis protein): 1 of 12 genomes (ETAE_1968)
- PvsB (siderophore biosynthesis protein): 1 of 12 genomes (ETAE_1969)
- yceE (MFS_1 family transporter): 1 of 12 genomes (ETAE_1970)
- PvsD (siderophore biosynthesis protein, IucA/IucC family): 1 of 12 genomes (ETAE_1971)
- PvsE (diaminopimelate decarboxylase, siderophore biosynthesis): 1 of 12 genomes (ETAE_1972)
- PvuA (TonB-dependent siderophore receptor): 1 of 12 genomes (ETAE_1974)
- yddA (fused predicted multidrug transporter subunits of ABC superfamily: membrane component/ATP-binding component): 1 of 12 genomes (b1496)
- uof (ryhB-regulated fur leader peptide): 1 of 12 genomes (b4637)
- modD (molybdenum transport protein): 1 of 12 genomes (PMI2679)
- prrA (TonB-dependent receptor): 1 of 12 genomes (PMI2680)
- nrpB (siderophore ABC transporter, ATP-binding/permease protein): 1 of 12 genomes (PMI2604)
- ireA (TonB-dependent ferric siderophore receptor): 1 of 12 genomes (PMI1945)

Biological process: Iron homeostasis
Effector: Iron ion, (Fe2+)
Regulator family: FUR
